Plin2 (MGI:MGI:87920)
Organism: Mus musculus
Type: Gene Ontology causal activity model

Annotated activities:
- Plin2 acts causally upstream of or within lipid storage [PMID 12562852]
- Plin2 acts causally upstream of or within long-chain fatty acid transport [PMID 10358026]
- Plin2 has protein binding [PMID 15136565]
Other statements:
- Plin2 (located in cytoplasm (part of trophoblast cell; part of extraembryonic component)) [PMID 16581799]
- Plin2 (located in cytosol (part of heart)) [PMID 16571721]
- Plin2 (located in lipid droplet (part of Leydig cell)) [PMID 16571721]
- Plin2 (located in lipid droplet (part of heart)) [PMID 16571721]
- Plin2 (located in lipid droplet) [PMID 12562852]
- Plin2 (located in nucleus) [PMID 10358026]
- Plin2 (located in plasma membrane) [PMID 10358026]